Organism: Homo sapiens

Regulation collected from pathway and interaction resources:
- ATR (Serine/threonine-protein kinase ATR) acts on [this gene product] [SPIKE; PMID 18077418]
- AR (Androgen receptor) regulates transcription of [this gene product] [HTRIdb; PMID 20610535]
- ESR1 (Estrogen receptor) induces transcription of [this gene product] [HTRI, HTRIdb, DoRothEA confidence D; PMID 19376833]
- ESR2 (Estrogen receptor beta) induces transcription of [this gene product] [HTRI, HTRIdb, DoRothEA confidence D; PMID 19376833]
- FOXP3 (Forkhead box protein P3) regulates transcription of [this gene product] [HTRIdb; PMID 20554955]
- Binding partners, no direction known: NME1 [HPRD, Lit-BM-17; PMID 10602478, 11687967]

Intercellular roles and location: intracellular

Target: PRUNE1
Identifier: Q86TP1
Protein name: Exopolyphosphatase PRUNE1